IRC11 (SGD:S000005539)
Organism: Saccharomyces cerevisiae S288C
Type: Gene Ontology causal activity model

Annotated activities:
- IRC11 has no recorded molecular function [GO_REF:0000015]
- IRC11 acts in mitotic recombination [PMID 18085829]
Other statements:
- IRC11 has no recorded location [GO_REF:0000015]